MNXR171691: reaction in the MetaNetX namespace

Reaction: NADH (MNXM10) + a 3-dehydro-D-guloside (MNXM743506) = a D-guloside (MNXM743505) + NAD(+) (MNXM8)
Not balanced or not checked.
EC numbers: 1.1.1

The same reaction in each source database:
- MetaCyc RXN-20680: a D-guloside + NAD+ => a 3-dehydro-D-guloside + NADH + H+
- Rhea 61720: a D-guloside + NAD(+) = a 3-dehydro-D-guloside + NADH + H(+)
